EFTUD2: innate immunity interactions
Curated in InnateDB. Organism: Homo sapiens.

- EEB physically associates with EFTUD2 (physical association). anti bait coimmunoprecipitation, epithelial cell, prostate gland, PMID 24457600
- GRK5 physically associates with EFTUD2 (physical association). pull down, epithelial cell, breast adenocarcinoma cell line, PMID 22952844
- NFAT5 forms a complex with DHX9, PARP1, EFTUD2, DDX21, HNRNPF, HNRNPM, DDX17, HSPA8, PRKDC, HSP90AB1, SNRNP200, XRCC5, HNRNPK, HNRNPU (complex assembly). anti tag coimmunoprecipitation, epithelial cell, embryonic kidney cell line, PMID 17148781